Reaction: N5-(L-1-carboxyethyl)-L-ornithine:NADP+ oxidoreductase (L-ornithine-forming)
KEGG reaction R00666

Equation:
N5-(L-1-Carboxyethyl)-L-ornithine + NADP+ + H2O <=> L-Ornithine + Pyruvate + NADPH + H+

Compounds:
H2O (C00001, H2O)
NADPH (C00005, C21H30N7O17P3)
NADP+ (C00006, C21H29N7O17P3)
Pyruvate (C00022, C3H4O3)
L-Ornithine (C00077, C5H12N2O2)
H+ (C00080, H)
N5-(L-1-Carboxyethyl)-L-ornithine (C04210, C8H16N2O4)

Substrate-product pairs:
NADPH / NADP+ (RC00001)
L-Ornithine / N5-(L-1-Carboxyethyl)-L-ornithine (RC00217)
Pyruvate / N5-(L-1-Carboxyethyl)-L-ornithine (RC00581)

Enzymes:
N5-(carboxyethyl)ornithine synthase (EC 1.5.1.24)

Cross-references:
RHEA: 18664
